# VTX-11e
Type: synthetic organic

Targets:
- aurora kinase A [AURKA] (inhibitor, inhibition; pKi 6.3; human; PMID 19827834)
- cyclin dependent kinase 2 [CDK2] (inhibitor, inhibition; pKi 6.1; human; PMID 19827834)
- mitogen-activated protein kinase 1 [MAPK1] (inhibitor, inhibition; pKi 8.7; human; PMID 19827834)